nat8 (ZFIN:ZDB-GENE-141216-110)
Organism: Danio rerio
Type: Gene Ontology causal activity model

Annotated activities:
- nat8 acts causally upstream of or within axis elongation [mutant phenotype: PMID 25123547]
- nat8 acts causally upstream of or within chordate embryonic development [mutant phenotype: PMID 25123547]